Automatic matches of the figure's words to Homo sapiens gene names (unchecked): LOXL2, SMAD2, SMAD3, MTOR

Caption: A proposed mechanism by which LOXL2 causes fibrosis and cardiac dysfunction. LOXL2 acts via the PI3K/AKT/mTOR pathway to activate TGF-β signaling and HIF-1 protein expression. GAL3 also activates TGF-β signaling, thus with possible similar effects as LOXL2. TGF-β signaling results in an increase in α-SMA, CTGF and LOXL2 expression, which leads to an increase in collagen deposition and cross-linking, resulting in fibrosis, ventricular stiffness and cardiac dysfunction. Inflammation causes an increase in NFκB which interacts with AP1 and Sp-1 proteins, also increasing LOXL2 expression. Dysregulation of HIF-1 protein expression results in the disruption of oxygen homeostasis in the heart, also having pathological effects. Further investigation is needed to find out whether there is a direct interaction between LOXL2 and GAL3.
Paper: Linking LOXL2 to Cardiac Interstitial Fibrosis. Melisse Erasmus, et al. Int J Mol Sci. 2020 Aug;21(16):5913. PMC7460598, F4
Pathway figure: Proposed mechanism by which LOXL2 causes fibrosis and cardiac dysfunction
